Organism: Homo sapiens (Human)

Member: Sterol 26-hydroxylase, mitochondrial, gene CYP27A1, UniProt Q02318, EC 1.14.15.15
  5beta-cholestane-3alpha,7alpha,12alpha-triol + 6 reduced [adrenodoxin] + 3 O2 + 5 H(+) => (25R)-3alpha,7alpha,12alpha-trihydroxy-5beta-cholestan-26-oate + 6 oxidized [adrenodoxin] + 4 H2O [RHEA:34631] PMID:11412116, PMID:1708392, PMID:2019602, PMID:9186905, PMID:9790667, PMID:7915755
  cholestanol + 2 reduced [adrenodoxin] + O2 + 2 H(+) => (25R)-26-hydroxycholestanol + 2 oxidized [adrenodoxin] + H2O [RHEA:53812] PMID:28190002
  (25R)-3beta-hydroxycholest-5-en-7-one-26-al + 2 reduced [adrenodoxin] + O2 + H(+) => (25R)-3beta-hydroxycholest-5-en-7-one-26-oate + 2 oxidized [adrenodoxin] + H2O [RHEA:47380] PMID:21411718
  (25R)-3beta,26-dihydroxycholest-5-en-7-one + 2 reduced [adrenodoxin] + O2 + 2 H(+) => (25R)-3beta-hydroxycholest-5-en-7-one-26-al + 2 oxidized [adrenodoxin] + 2 H2O [RHEA:47376] PMID:21411718
  7-oxocholesterol + 2 reduced [adrenodoxin] + O2 + 2 H(+) => (25R)-3beta,26-dihydroxycholest-5-en-7-one + 2 oxidized [adrenodoxin] + H2O [RHEA:47344] PMID:21411718
  calciol + 2 reduced [adrenodoxin] + O2 + 2 H(+) => calcidiol + 2 oxidized [adrenodoxin] + H2O [RHEA:46588] PMID:15465040
  (25R)-5beta-cholestane-3alpha,7alpha,12alpha,26-tetrol + 2 reduced [adrenodoxin] + O2 + 2 H(+) => (25R)-3alpha,7alpha,12alpha-trihydroxy-5beta-cholestan-26-al + 2 oxidized [adrenodoxin] + 2 H2O [RHEA:40231] PMID:11412116, PMID:1708392, PMID:7915755
  2 reduced [adrenodoxin] + cholesterol + O2 + 2 H(+) => (25R)-cholest-5-ene-3beta,26-diol + 2 oxidized [adrenodoxin] + H2O [RHEA:46400] PMID:12077124, PMID:21411718, PMID:9660774
  (25R)-3beta,4beta-dihydroxycholest-5-en-26-al + 2 reduced [adrenodoxin] + O2 + H(+) => (25R)-3beta,4beta-dihydroxycholest-5-en-26-oate + 2 oxidized [adrenodoxin] + H2O [RHEA:46436] PMID:12077124
  (25R)-4beta,26-dihydroxycholesterol + 2 reduced [adrenodoxin] + O2 + 2 H(+) => (25R)-3beta,4beta-dihydroxycholest-5-en-26-al + 2 oxidized [adrenodoxin] + 2 H2O [RHEA:46432] PMID:12077124
  4beta-hydroxycholesterol + 2 reduced [adrenodoxin] + O2 + 2 H(+) => (25R)-4beta,26-dihydroxycholesterol + 2 oxidized [adrenodoxin] + H2O [RHEA:46428] PMID:12077124
  (25R)-3beta-hydroxy-5-cholesten-26-al + 2 reduced [adrenodoxin] + O2 + H(+) => (25R)-3beta-hydroxy-5-cholestenoate + 2 oxidized [adrenodoxin] + H2O [RHEA:45236] PMID:12077124, PMID:9660774
  (25R)-cholest-5-ene-3beta,26-diol + 2 reduced [adrenodoxin] + O2 + 2 H(+) => (25R)-3beta-hydroxy-5-cholesten-26-al + 2 oxidized [adrenodoxin] + 2 H2O [RHEA:46092] PMID:12077124, PMID:9660774
  (25R)-3alpha,7alpha,12alpha-trihydroxy-5beta-cholestan-26-al + 2 reduced [adrenodoxin] + O2 + H(+) => (25R)-3alpha,7alpha,12alpha-trihydroxy-5beta-cholestan-26-oate + 2 oxidized [adrenodoxin] + H2O [RHEA:34627] PMID:11412116, PMID:1708392, PMID:7915755
  5beta-cholestane-3alpha,7alpha,12alpha-triol + 2 reduced [adrenodoxin] + O2 + 2 H(+) => (25R)-5beta-cholestane-3alpha,7alpha,12alpha,26-tetrol + 2 oxidized [adrenodoxin] + H2O [RHEA:14373] PMID:11412116, PMID:1708392, PMID:7915755
  Cofactors: heme
  Location: Mitochondrion inner membrane; Peripheral membrane protein
  Function: Cytochrome P450 monooxygenase that catalyzes regio- and stereospecific hydroxylation of cholesterol and its derivatives. Hydroxylates (with R stereochemistry) the terminal methyl group of cholesterol side-chain in a three step reaction to yield at first a C26 alcohol, then a C26 aldehyde and finally a C26 acid (PubMed:12077124, PubMed:21411718, PubMed:28190002, PubMed:9660774). Regulates cholesterol homeostasis by catalyzing the conversion of excess cholesterol to bile acids via both the 'neutral' (classic) and the 'acid' (alternative) pathways (PubMed:11412116, PubMed:1708392, PubMed:2019602, PubMed:7915755, PubMed:9186905, PubMed:9660774, PubMed:9790667). May also regulate cholesterol homeostasis via generation of active oxysterols, which act as ligands for NR1H2 and NR1H3 nuclear receptors, modulating the transcription of genes involved in lipid metabolism (PubMed:12077124, PubMed:9660774). Catalyzes the conversion of 7-ketocholesterol (7-oxocholesterol) into 7-keto,27-hydroxycholesterol, a precursor of 7-keto,27-hydroxycholesterol, an active oxysterol that activates smoothened (SMO) and the smoothened signaling pathway (By similarity). Plays a role in cholestanol metabolism in the cerebellum. Similarly to cholesterol, hydroxylates cholestanol and may facilitate sterol diffusion through the blood-brain barrier to the systemic circulation for further degradation (PubMed:28190002). Also hydroxylates retinal 7-ketocholesterol, a noxious oxysterol with pro-inflammatory and pro-apoptotic effects, and may play a role in its elimination from the retinal pigment epithelium (PubMed:21411718). May play a redundant role in vitamin D biosynthesis. Catalyzes 25-hydroxylation of vitamin D3 that is required for its conversion to a functionally active form (PubMed:15465040).
  Evidence for the pathway: curator inference (PMID:15465040)

Pathway: cholecalciferol biosynthesis (hormone biosynthesis) in Homo sapiens (Human).
